# hsa-miR-935

Organism: Homo sapiens
Source: miRTarBase
Content: experimentally tested microRNA to target interactions; genes are those of the organism named

Repressed targets with strong evidence (4):
- FZD6 (frizzled class receptor 6): HITS-CLIP, luciferasereporterassay, westernblotting (site ACAGAUCUAAAUUAUGUAACUGAAAUAA); PMID 33791198
- IREB2 (iron responsive element binding protein 2): Luciferase reporter assay, Western blotting, RNA-seq, qRT-PCR; PMID 31920398
- NOTCH1 (notch receptor 1): Luciferase reporter assay, Microarray, qRT-PCR, Western blot; PMID 26742429
- SOX7 (SRY-box transcription factor 7): Luciferase reporter assay, qRT-PCR, Western blot; PMID 27044823

Weak evidence from CLASH, PMID 23622248 (62):
- ABCB7 (ATP binding cassette subfamily B member 7)
- ABCC5 (ATP binding cassette subfamily C member 5)
- ACTG1 (actin gamma 1)
- ACTN4 (actinin alpha 4)
- APEX1 (apurinic/apyrimidinic endodeoxyribonuclease 1)
- ASB3 (ankyrin repeat and SOCS box containing 3)
- CANX (calnexin)
- CBX3 (chromobox 3)
- CCT5 (chaperonin containing TCP1 subunit 5)
- CKB (creatine kinase B)
- CREBBP (CREB binding lysine acetyltransferase)
- DEDD (death effector domain containing)
- DHFR (dihydrofolate reductase)
- DHX8 (DEAH-box helicase 8)
- DKC1 (dyskerin pseudouridine synthase 1)
- DPP8 (dipeptidyl peptidase 8)
- EIF4A1 (eukaryotic translation initiation factor 4A1)
- FXN (frataxin)
- GNAI2 (G protein subunit alpha i2)
- GTF3C1 (general transcription factor IIIC subunit 1)
- H4C13 (H4 clustered histone 13)
- IKZF5 (IKAROS family zinc finger 5)
- ITPR2 (inositol 1,4,5-trisphosphate receptor type 2)
- KDM3B (lysine demethylase 3B)
- LDHA (lactate dehydrogenase A)
- LMF1 (lipase maturation factor 1)
- LMNB2 (lamin B2)
- MED29 (mediator complex subunit 29)
- MRPS16 (mitochondrial ribosomal protein S16)
- MTFMT (mitochondrial methionyl-tRNA formyltransferase)
- NBEA (neurobeachin)
- NFKBIE (NFKB inhibitor epsilon)
- NOB1 (NIN1 (RPN12) binding protein 1 homolog)
- NOL10 (nucleolar protein 10)
- NOP2 (NOP2 nucleolar protein)
- NR2F2 (nuclear receptor subfamily 2 group F member 2)
- PKM (pyruvate kinase M1/2)
- POGK (pogo transposable element derived with KRAB domain)
- PTPRK (protein tyrosine phosphatase receptor type K)
- PURB (purine rich element binding protein B)
- PXMP2 (peroxisomal membrane protein 2)
- RNF26 (ring finger protein 26)
- RPL26 (ribosomal protein L26)
- RPS9 (ribosomal protein S9)
- SF1 (splicing factor 1)
- SHB (SH2 domain containing adaptor protein B)
- SMG7 (SMG7 nonsense mediated mRNA decay factor)
- SREK1IP1 (SREK1 interacting protein 1)
- SRSF9 (serine and arginine rich splicing factor 9)
- SUPT5H (SPT5 homolog, DSIF elongation factor subunit)
- TALDO1 (transaldolase 1)
- TFDP1 (transcription factor Dp-1)
- TGOLN2 (trans-golgi network protein 2)
- THOP1 (thimet oligopeptidase 1)
- TMEM181 (transmembrane protein 181)
- TMEM205 (transmembrane protein 205)
- TUBB (tubulin beta class I)
- USP24 (ubiquitin specific peptidase 24)
- USP7 (ubiquitin specific peptidase 7)
- VCP (valosin containing protein)
- YBX1 (Y-box binding protein 1)
- ZFP37 (ZFP37 zinc finger protein)

Weak evidence from HITS-CLIP, PMID 19536157 (1):
FSBP

Weak evidence from HITS-CLIP, PMID 23313552 (3):
ATP1B3, BECN1, CDK1

Weak evidence from HITS-CLIP, PMID 23824327 (7):
RBFOX1, RNF150, CACNG8, MYORG, TAB1, ESRRG, DCTN6

Weak evidence from HITS-CLIP, PMID 24906430 (1):
FLT1

Weak evidence from HITS-CLIP, PMID 27418678 (1):
SLC12A2

Weak evidence from PAR-CLIP, PMID 20371350 (4):
- POU2F1 (POU class 2 homeobox 1)
- PSEN1 (presenilin 1)
- RPS28 (ribosomal protein S28)
- XIAP (X-linked inhibitor of apoptosis)

Weak evidence from PAR-CLIP, PMID 21572407 (7):
- PITPNC1 (phosphatidylinositol transfer protein cytoplasmic 1)
- VPS4B (vacuolar protein sorting 4 homolog B)
- GPC4 (glypican 4)
- TVP23C (trans-golgi network vesicle protein 23 homolog C)
- HIF1A (hypoxia inducible factor 1 subunit alpha)
- NWD1 (NACHT and WD repeat domain containing 1)
- TMEM200C (transmembrane protein 200C)

Weak evidence from PAR-CLIP, PMID 22012620 (6):
FAR2, DNAJC10, FOXO1, ALDOA, LCOR, CNOT2

Weak evidence from PAR-CLIP, PMID 22100165 (3):
- MTX3 (metaxin 3)
- NSUN3 (NOP2/Sun RNA methyltransferase 3)
- PACS1 (phosphofurin acidic cluster sorting protein 1)

Weak evidence from PAR-CLIP, PMID 22291592 (1):
FITM2

Weak evidence from PAR-CLIP, PMID 23446348 (2):
DAZAP2 ZFAND6

Weak evidence from PAR-CLIP, PMID 23592263 (11):
- CIAO2A (cytosolic iron-sulfur assembly component 2A)
- COL12A1 (collagen type XII alpha 1 chain)
- F3 (coagulation factor III, tissue factor)
- G2E3 (G2/M-phase specific E3 ubiquitin protein ligase)
- H3-3A (H3.3 histone A)
- MDM2 (MDM2 proto-oncogene)
- NUFIP2 (nuclear FMR1 interacting protein 2)
- RIF1 (replication timing regulatory factor 1)
- RRAS2 (RAS related 2)
- SLC20A1 (solute carrier family 20 member 1)
- TBPL1 (TATA-box binding protein like 1)

Weak evidence from PAR-CLIP, PMID 24398324 (3):
PCMTD2, CAB39, ITPRID2

Weak evidence from PAR-CLIP, PMID 26701625 (4):
- PPL (periplakin)
- TIMM50 (translocase of inner mitochondrial membrane 50)
- TRPV2 (transient receptor potential cation channel subfamily V member 2)
- WNT16 (Wnt family member 16)

Weak evidence from PAR-CLIP, PMID 27292025 (1):
MCM9
